MNXR173419: 1,4-beta-D-Glucan glucohydrolase

Reaction: alpha-maltoheptaose + H2O = beta-D-glucose + beta-D-cellohexaose
Mass and charge balanced.
Compounds:
- alpha-maltoheptaose (MNXM1104130; chebi:61954), C42H72O36, charge 0, SMILES OC[C@H]1O[C@H](O[C@H]2[C@H](O)[C@@H](O)[C@@H](O[C@H]3[C@H](O)[C@@H](O)[C@@H](O[C@H]4[C@H](O)[C@@H](O)[C@@H](O[C@H]5[C@H](O)[C@@H](O)[C@@H](O[C@H]6[C@H](O)[C@@H](O)[C@@H](O[C@H]7[C@H](O)[C@@H](O)[C@@H](O)O[C@@H]7CO)O[C@@H]6CO)O[C@@H]5CO)O[C@@H]4CO)O[C@@H]3CO)O[C@@H]2CO)[C@H](O)[C@@H](O)[C@@H]1O
- H2O (WATER; mnx:WATER), H2O, charge 0, SMILES [H]O[H]
- beta-D-glucose (MNXM1364060; chebi:15903), C6H12O6, charge 0, SMILES OC[C@H]1O[C@@H](O)[C@H](O)[C@@H](O)[C@@H]1O
- beta-D-cellohexaose (MNXM736496; chebi:49533), C36H62O31, charge 0, SMILES OC[C@H]1O[C@@H](O[C@H]2[C@H](O)[C@@H](O)[C@H](O[C@H]3[C@H](O)[C@@H](O)[C@H](O[C@H]4[C@H](O)[C@@H](O)[C@H](O[C@H]5[C@H](O)[C@@H](O)[C@H](O[C@H]6[C@H](O)[C@@H](O)[C@H](O)O[C@@H]6CO)O[C@@H]5CO)O[C@@H]4CO)O[C@@H]3CO)O[C@@H]2CO)[C@H](O)[C@@H](O)[C@@H]1O
EC numbers: 3.2.1.74 (glucan 1,4-beta-glucosidase)

The same reaction in each source database:
- ModelSEED rxn15520 (1,4-beta-D-Glucan glucohydrolase; R05141): H2O + Celloheptaose = beta-D-Glucose + Cellohexaose
